DNA repair pathways as a novel therapeutic strategy in esophageal cancer: A review study
DNA repair pathways as a novel therapeutic strategy in esophageal cancer: A review study. Mohammad Reza Kheyrandish, et al. Cancer Rep (Hoboken). 2022 Nov;5(11):e1716. PMC9675361, F2

The graphic represents the details of the NHEJ pathway and the factors that involved in reducing this path
